CCNE1: innate immunity interactions
Curated in InnateDB. Organism: Homo sapiens.

CCNE1 interacts with BIRC2 (transcriptional regulation; CCNE1 dna). chromatin immunoprecipitation assay, epithelial cell, cervical cancer cell line, PMID 21653699
CCNE1 interacts with E2F1 (physical association; CCNE1 dna). unspecified method, PMID 8618861; chromatin immunoprecipitation assay, epithelial cell, cervical cancer cell line, PMID 21653699
CCNE1 interacts with HCFC1 (physical association; CCNE1 dna). chromatin immunoprecipitation assay, epithelial cell, cervical cancer cell line, PMID 20622854
CCNE1 interacts with L3MBTL1 (physical association; CCNE1 dna). chromatin immunoprecipitation assay, epithelial cell, cervical cancer cell line, PMID 20622854
CCNE1 interacts with PHF8 (physical association; CCNE1 dna). chromatin immunoprecipitation assay, epithelial cell, cervical cancer cell line, PMID 20622854
CCNE1 interacts with TFDP1 (transcriptional regulation; CCNE1 dna). chromatin immunoprecipitation assays, kidney cell line, PMID 18687693
CCNE1 physically interacts with E2F1 (physical interaction; CCNE1 dna). chromatin immunoprecipitation assays, kidney cell line, PMID 18687693
CCNE1 physically interacts with SMARCE1 (physical interaction; CCNE1 dna). chromatin immunoprecipitation assays, epithelial cell, breast carcinoma cell, PMID 16135788
Complex of 3 interactors (physical association; CCNE1 dna). chromatin immunoprecipitation assay, epithelial cell, cervical cancer cell line, PMID 21653699
DLX3 interacts with CCNE1 (physical association; CCNE1 dna). chromatin immunoprecipitation assay, epidermal cell, foreskin keratinocyte cell line, PMID 28186503
EP300 interacts with CCNE1 (physical association; CCNE1 dna). chromatin immunoprecipitation assays, T cell, T-lymphocyte cell line, PMID 15286281
SETD1A interacts with CCNE1 (physical association; CCNE1 dna). chromatin immunoprecipitation assay, epithelial cell, cervical cancer cell line, PMID 20622854